Reaction: Lecithin (MNXM1107699) + L-serine (MNXM737787) = ps_BS (MNXM1108037) + choline (MNXM90)
Mass and charge balanced.

The same reaction in each source database:
- ModelSEED: L-Serine + Lecithin = Choline + ps_BS

Names: R07377

Source identifiers: ModelSEED rxn07255
MetaNetX MNXR146166
